MNXR151086: UDP-N-acetyl-D-glucosamine:dolichyl-phosphate alpha-N-acetyl-D-glucosaminyltransferase

Reaction: UDP + Dolichyl N-acetyl-alpha-D-glucosaminyl phosphate = UDP-N-acetyl-alpha-D-glucosamine + dolichyl phosphate
Not balanced or not checked.
Compounds:
- UDP (MNXM1102128; chebi:58223), C9H11N2O12P2, charge -3, SMILES O=C1C=CN([C@@H]2O[C@H](COP(=O)([O-])OP(=O)([O-])[O-])[C@@H](O)[C@H]2O)C(=O)N1
- Dolichyl N-acetyl-alpha-D-glucosaminyl phosphate (MNXM738366; seedM:cpd12587)
- UDP-N-acetyl-alpha-D-glucosamine (MNXM1104529; chebi:57705), C17H25N3O17P2, charge -2, SMILES CC(=O)N[C@H]1[C@@H](OP(=O)([O-])OP(=O)([O-])OC[C@H]2O[C@@H](N3C=CC(=O)NC3=O)[C@H](O)[C@@H]2O)O[C@H](CO)[C@@H](O)[C@@H]1O
- dolichyl phosphate (MNXM1107957; chebi:16214), C25H45O4P, charge 0, SMILES CC(C)=CCC/C(C)=C/CC/C(C)=C/CC/C(C)=C\CCC(C)CCOP(=O)(O)O
EC numbers: 2.4.1.153 (UDP-N-acetylglucosamine--dolichyl-phosphate N-acetylglucosaminyltransferase)

The same reaction in each source database:
- ModelSEED rxn05917 (UDP-N-acetyl-D-glucosamine:dolichyl-phosphate alpha-N-acetyl-D-glucosaminyltransferase; R01008; UDP-N-acetyl-D-glucosamine:dolichyl-phosphate; alpha-N-acetyl-D-glucosaminyltransferase): UDP-N-acetylglucosamine + H+ + Dolichyl phosphate = UDP + Dolichyl N-acetyl-alpha-D-glucosaminyl phosphate
